Pathway: capsule polysaccharide biosynthesis
Organism: Mycobacterium tuberculosis (strain ATCC 25177 / H37Ra)

Class: Capsule biogenesis

Member: Glucose-1-phosphate adenylyltransferase, gene glgC (MRA_1222), UniProt A5U1R1, EC 2.7.7.27
  alpha-D-glucose 1-phosphate + ATP + H(+) = ADP-alpha-D-glucose + diphosphate [RHEA:12120]
  Function: Involved in the biosynthesis of ADP-glucose, a building block, required in the biosynthesis of maltose-1-phosphate (M1P) and in the elongation reactions to produce linear alpha-1,4-glucans. Catalyzes the reaction between ATP and alpha-D-glucose 1-phosphate (G1P) to produce pyrophosphate and ADP-Glc.
  Evidence for the pathway: curator inference
